# L-serine zwitterion
Type: small molecule
Organism: Homo sapiens
Identifier: CHEBI:33384

Curated causal relations that act on it:
- CBS (Cystathionine beta-synthase) down-regulates the quantity of L-serine zwitterion (small molecule) by chemical modification.
  Evidence (PMID 23981774; Homo sapiens): Cystathionine β-synthase (CBS) is a pyridoxal 5'-phosphate (PLP)-dependent enzyme that catalyzes the condensation of homocysteine with serine to generate cystathionine.